Nitroglycerin (cpd04632) in ModelSEED biochemistry

formula C3H5N3O9, charge 0, mass 227.0; SMILES O=[N+]([O-])OCC(CO[N+](=O)[O-])O[N+](=O)[O-]; InChIKey SNIOPGDIGTZGOP-UHFFFAOYSA-N

Synonyms: Glyceryl trinitrate; NG; glycerol trinitrate

KEGG C07455; MetaCyc CPD-143

Consumed in:
- NADPH + H+ + Nitroglycerin => NADP + Nitrite + 1,2,3-propanetriol 1,3-dinitrate (rxn20678, EC 1.7.3.-)
- NADPH + H+ + Nitroglycerin => NADP + Nitrite + 1,2,3-propanetriol 1,2-dinitrate (rxn20680, EC 1.7.3.-)
- H+ + Nitroglycerin + NADH-P-OR-NOP <=> Nitrite + 1,2,3-propanetriol 1,3-dinitrate + NAD-P-OR-NOP (rxn45226)
- H+ + Nitroglycerin + NADH-P-OR-NOP <=> Nitrite + 1,2,3-propanetriol 1,2-dinitrate + NAD-P-OR-NOP (rxn45631)